Bromazepam (JP19/USAN/INN)
KEGG drug D01245
Also called: Lectopam (TN)

## Properties
Formula: C14H10BrN3O
Exact mass: 315.0007
Mol weight: 316.15

## Efficacy
Antianxiety, Minor tranquilizer, Sedative-hypnotic

## Pathways of the targets
Neuroactive ligand-receptor interaction (hsa04080)
GABAergic synapse (hsa04727)

## Class
Neuropsychiatric agent
DG01567  GABA-A receptor agonist
DG01914  Anxiolytics, benzodiazepine derivatives

## Classification
Anatomical Therapeutic Chemical (ATC) classification > N NERVOUS SYSTEM > N05 PSYCHOLEPTICS > N05B ANXIOLYTICS > N05BA Benzodiazepine derivatives > N05BA08 Bromazepam
Therapeutic category of drugs in Japan > 1  Agents affecting nervous system and sensory organs > 11  Agents affecting central nervous system > 112  Hypnotics and sedatives, anxiolytics > 1124  Benzodiazepins
Drug groups > Neuropsychiatric agent > DG01567  GABA-A receptor agonist
Drug groups > Neuropsychiatric agent > DG01914  Anxiolytics, benzodiazepine derivatives
Target-based classification of drugs > Ion channels > Ligand-gated ion channels > GABA (ionotropic) > GABR
Drugs listed in the Japanese Pharmacopoeia > Chemicals
Narcotics and psychotropics in Japan [br08308.html] > Psychotropics by Cabinet order Article 3 (78 substances)

## Comment
Benzodiazepine derivative
Therapeutic category: 1124
ATC code: N05BA08
Product: D01245<JP>

## Cross-references
CAS: 1812-30-2
PubChem: 7848308
ChEBI: 31302
LigandBox: D01245
NIKKAJI: J3.680C
